choline
Type: small molecule
Organism: Homo sapiens
Identifier: CHEBI:15354

Curated causal relations that act on it:
1. SLC44A2 (Choline transporter-like protein 2) up-regulates the activity of choline (small molecule) by relocalization.
  Evidence (PMID 21367571; Homo sapiens): Among these, SLC44A2 (a putative choline transporter) was strikingly upregulated by ethanol (three fold), and GCN5 silencing downregulated it
2. CHKA (Choline kinase alpha) down-regulates the quantity of choline (small molecule) by chemical modification.
  Evidence (PMID 27149373): Choline kinase (CK) phosphorylates choline in the cytidine diphosphate (CDP)-choline pathway for the biosynthesis of phosphatidylcholine (PC), the most abundant class of phospholipids in eukaryotic membranes
3. CHKB (Choline/ethanolamine kinase) down-regulates the quantity of choline (small molecule) by chemical modification.
  Evidence (PMID 27149373): Choline kinase (CK) phosphorylates choline in the cytidine diphosphate (CDP)-choline pathway for the biosynthesis of phosphatidylcholine (PC), the most abundant class of phospholipids in eukaryotic membranes